Candidate Mus musculus genes, from OCR of the figure and alias matching: Tbr1, Smad2, Smad3, Smad4, Rhoa

Caption: Schematic diagram of TGF-β signaling in palatal fusion. In the Smad-dependent signaling pathway, TGF-β initiates signaling by assembling receptor complexes that activate Smad transcription factors []. Initially, the ligand (TGF-β1, TGF-β2 or TGF-β3) induces downstream signaling by binding to TβR2 []. Upon the TβR2-TGF-β complex formation, TβR2 is phosphorylated and activated by TβR3 []. TβR1 is subsequently recruited to the complex and activated by TβR2-mediated phosphorylation in TβR1 GS region (a GSGS sequence) []. Through being bound by TGF-β ligands, TβR3 promotes complex formation and activates downstream signaling. Then receptor-associated Smads (Smad2/3; R-Smads) are specifically phosphorylated by TβR1 []. This phosphorylation induces dissociation of R-Smads from the receptor complex, thereby allowing them to associate with Smad4 and undergo translocation to the nucleus to mediate activation or repression of TGF-β target genes [,,]. Alternatively, TGF-β can also activate non-Smad signaling pathways, including MAPK pathways (such as the ERK, TAK1, p38, and JNK), PI3K signaling, and RhoA-ROCK signaling []. Activation of these pathways has been identified under certain physiological and pathological conditions [,]. During the palatal fusion process, Smad2 is preferentially activated in the Smad-dependent pathway [,,]. Among the non-Smad pathways, the TAK1-p38 axis is reported to activate Stat3 transcription to promote the EMT process []. PI3K signaling activation is also critical for palatal fusion as a downstream target of both Smad and non-Smad pathways [,]. Image modified from Reference []. TAK1: Transforming Growth Factor β -activated Kinase 1, MAPK: Mitogen-activated protein kinase, MLK3: Mixed-Lineage Kinase-3, MEKK1: Mitogen-activated protein kinase kinase kinase 1, MKK3/6: Mitogen-activated protein kinase kinase 3/6, ERK: extracellular signal–regulated kinase, JNK: c-Jun N-terminal kinases, PI3K: Phosphoinositide 3-kinase, RhoA: Ras Homology Family Member A, ROCK: Rho-associated protein kinase.
Paper: TGF-β Signaling and the Epithelial-Mesenchymal Transition during Palatal Fusion. Akira Nakajima, et al. Int J Mol Sci. 2018 Nov;19(11):3638. PMC6274911, F2
Pathway figure: TGFB signaling in palatal fusion
